A compound

## Properties
  Formula: C20H16O5
  Exact mass: 336.0998
  Mol weight: 336.34

## Classification
  Lipids > PK  Polyketides > PK12 Flavonoids > PK1209 Coumestan flavonoids
  Phytochemical compounds > Flavonoids > Isoflavonoids > Coumestanes

The compound described above: Psoralidin
KEGG compound C10523

## Cross-references
  CAS: 18642-23-4
  PubChem: 12706
  ChEBI: 8616
  LIPIDMAPS: LMPK12090007
  KNApSAcK: C00002566
  J-GLOBAL: J14.254I
